Reaction: NADH (MNXM10) + Dihydromonapterin (MNXM148224) = Tetrahydromonapterin (MNXM1102194) + NAD(+) (MNXM8)
Not balanced or not checked.
Compounds:
- NADH (MNXM10; chebi:57945), C21H27N7O14P2, charge -2, SMILES NC(=O)C1=CN([C@@H]2O[C@H](COP(=O)([O-])OP(=O)([O-])OC[C@H]3O[C@@H](N4C=NC5=C4N=CN=C5N)[C@H](O)[C@@H]3O)[C@@H](O)[C@H]2O)C=CC1
- Dihydromonapterin (MNXM148224; biggM:dhmpt)
- Tetrahydromonapterin (MNXM1102194; biggM:thmnp)
- NAD(+) (MNXM8; chebi:57540), C21H26N7O14P2, charge -1, SMILES NC(=O)C1=CC=C[N+]([C@@H]2O[C@H](COP(=O)([O-])OP(=O)([O-])OC[C@H]3O[C@@H](N4C=NC5=C4N=CN=C5N)[C@H](O)[C@@H]3O)[C@@H](O)[C@H]2O)=C1

The same reaction in each source database:
- BiGG: Nicotinamide adenine dinucleotide + Tetrahydromonapterin = Dihydromonapterin + H+ + Nicotinamide adenine dinucleotide - reduced

Names: Dihydromonapterin reductase

Source identifiers: BiGG DHMPTRx
MetaNetX MNXR155800
